Relations of Homo sapiens MIR548AQ in Comparative Toxicogenomics Database, through Pathway Commons

MIR548AQ is affected by chromium(6+) [PMID 35101437].